Caption: Tumor cells have aberrant activation of mTORC1 that induces an anabolic growth program resulting in nucleotide, protein, and lipid synthesis. Loss of tumor suppressors like p53 or activation of oncogenes like MYC further promotes anabolism through transcriptional regulation of metabolic genes. Metabolism controls signaling through regulating reactive oxygen species (ROS), acetylation, and methylation. PPP, pentose phosphate pathway; G6P, glucose-6-phosphate; 3-PG, 3-phosphoglycerate; ATP, adenosine 5´-triphosphate; mTORC1, mTOR complex 1; α-KG, α-ketoglutarate; RTK, receptor tyrosine kinase.
Paper: Fundamentals of cancer metabolism. Ralph J. DeBerardinis, et al. Sci Adv. 2016 May;2(5):e1600200. PMC4928883, Fig. 1
Pathway figure: Fundamentals of cancer metabolism
